SynGO synapse annotation of Snap29
GO-CAM causal activity model. Organism: Rattus norvegicus.
Rationale: Fig 2 and 4: SNAP-29-EGFP over expression inhibits repetitive (0.1 Hz) synaptic transmission and recovery after 20Hz vesicle pool depletion but has no effect on basal synaptic transmission in cultured hippocampal neurons measured in paired recordings of untransfected postsynaptic and SNAP-29 EGFP over expressing neurons. Fig 7: shRNA-mediated KD of SNAP-29 results in increased postsynaptic currents The authors conclude: These findings suggest that SNAP-29 acts as a negative modulator for neurotransmitter release, probably by slowing recycling of the SNARE-based fusion machinery and synaptic vesicle turnover.. Experimental description: Primary hippocampal neuron mixed cultures were prepared from embryonic Sprague-Dawley rat (age, embryonic day 17-18) 23/10/2017 Pim - The overexpressed protein is of human species "Human SNAP-29 cDNA was amplified by PCR " Annotation to rat species is made based on origin of tissue and shRNA experiments.
Gene products: Snap29

Annotated activities:
1. activity of Snap29 [PMID 15890653]
   part of: regulation of synaptic vesicle cycle (occurs in hippocampal formation) [PMID 15890653]